Text mining of the figure suggests these Homo sapiens genes: PTPN22, TRAF6, TRAF1, CD40, CD44, FOXP3, FAS, CD80, CD28
Text mining of the figure suggests these Mus musculus genes: Ptpn22, Traf6, Traf1, Cd40, Cd44, Foxp3, Fas, Cd80, Cd28, Fcr, Rf

Caption: Rheumatoid arthritis (RA) genetics and pathogenesis. Schematic picture of cytokine-mediated bone inflammation and destruction in RA. Genetic predisposition and environmental factors initiate the autoimmune response. Interactions between TCR and MHCII-antigen plus co-stimulation of the CD28-CD80/86 pathway trigger activation of T cells by DCs along with substantial cytokine production, B-cell activation, and autoantibody generation. IL-17 stimulates synovial fibroblast and macrophage proliferation and activation and promotes the secretion of proinflammatory mediators, such as TNF‐α, IL-1, IL-6, and GM-CSF. TNF-α regulates the balance between bone formation and destruction by promoting osteoclast precursor transformation to osteoclasts and inhibiting osteoblast precursor transformation to osteoblasts. Osteoclast differentiation also depends on the interaction between RANK and its ligand. Curved arrows represent target process activation and bar-headed lines represent target process inhibition. Straight arrows represent changes in quantity. Several RA-related genes involved in RA pathogenesis are listed on the left side of the picture. Genes with * undergo alternative splicing.
Paper: Alternative Splicing: A New Cause and Potential Therapeutic Target in Autoimmune Disease. Pingping Ren, et al. Front Immunol. 2021;12:713540. PMC8416054, F3
Pathway figure: Alternative Splicing: A New Cause and Potential Therapeutic Target in Autoimmune Disease
